Noc3l: innate immunity interactions
Curated in InnateDB. Organism: Mus musculus.

- Eed interacts with Noc3l (physical association). coimmunoprecipitation, stem cell, embryo, PMID 24457600; affinity chromatography technology, PMID 24457600